MNXR101284: reaction in the MetaNetX namespace

Reaction: UDP + Nl3n3m2masn = UDP-N-acetyl-alpha-D-glucosamine + L3n3m2masn
Not balanced or not checked.
Compounds:
- UDP (MNXM1102128; chebi:58223), C9H11N2O12P2, charge -3, SMILES O=C1C=CN([C@@H]2O[C@H](COP(=O)([O-])OP(=O)([O-])[O-])[C@@H](O)[C@H]2O)C(=O)N1
- Nl3n3m2masn (MNXM165017; biggM:nl3n3m2masn)
- UDP-N-acetyl-alpha-D-glucosamine (MNXM1104529; chebi:57705), C17H25N3O17P2, charge -2, SMILES CC(=O)N[C@H]1[C@@H](OP(=O)([O-])OP(=O)([O-])OC[C@H]2O[C@@H](N3C=CC(=O)NC3=O)[C@H](O)[C@@H]2O)O[C@H](CO)[C@@H](O)[C@@H]1O
- L3n3m2masn (MNXM163839; biggM:l3n3m2masn)

The same reaction in each source database:
- BiGG M13N14N3T1g: H+ + UDP C9H11N2O12P2 + Nl3n3m2masn[g] = UDP-N-acetyl-D-glucosamine + L3n3m2masn[g]
